One subsystem of OptFlux repository model iRsp1095, a genome-scale metabolic model of an organism that the file does not name: 29 reactions.

reaction | equation | compartment | EC | gene rule | PMID
allantoate amidohydrolase | 2 H + H2O + 3-Ureidoisobutyrate <-> NH3 + 3-Aminoisobutyricacid + CO2 | cytosol | - | - | -
aminotransferase | 2-Oxoglutarate + 3-Aminoisobutyricacid <-> L-Glutamate + (S)-Methylmalonatesemialdehyde | cytosol | - | - | -
dehydrogenase | H2O + NAD + L-Glutamate <-> NH3 + 2-Oxoglutarate + H + NADH | cytosol | - | - | -
aminotransferase | 2-Oxoglutarate + 4-Aminobutanoate <-> Succinatesemialdehyde + L-Glutamate | cytosol | - | - | -
aminotransferase | 2-Oxoglutarate + beta-Alanine <-> L-Glutamate + 3-Oxopropanoate | cytosol | - | - | -
L-glutamine synthetase | ATP + L-Glutamate + Putrescine <-> H + Orthophosphate + gamma-L-Glutamylputrescine + ADP | cytosol | - | - | -
L-glutamine synthetase | NH3 + ATP + L-Glutamate -> L-Glutamine + H + Orthophosphate + ADP | cytosol | - | - | -
glutamate synthase (NADPH) | 2 L-Glutamate + NADP <-> 2-Oxoglutarate + L-Glutamine + H + NADPH | cytosol | - | - | -
aspartate aminotransferase | 2-Oxoglutarate + L-Aspartate <-> Oxaloacetate + L-Glutamate | cytosol | - | - | -
bifunctional proline dehydrogenase/pyrroline-5-carboxylate dehydrogenase | L-Glutamate5-semialdehyde + H2O + NADP <-> 2 H + NADPH + L-Glutamate | cytosol | - | - | -
aspartate aminotransferase | 2-Oxoglutarate + L-Tyrosine <-> 3-(4-Hydroxyphenyl)pyruvate + L-Glutamate | cytosol | - | - | -
aspartate aminotransferase | 2-Oxoglutarate + L-Cysteine <-> Mercaptopyruvate + L-Glutamate | cytosol | - | - | -
aspartate aminotransferase | L-Phenylalanine + 2-Oxoglutarate <-> Phenylpyruvate + L-Glutamate | cytosol | - | - | -
putative asparagine synthase | L-Glutamine + H2O + ATP + L-Aspartate <-> Diphosphate + H + AMP + L-Asparagine + L-Glutamate | cytosol | - | - | -
aspartate aminotransferase | L-Cysteate + 2-Oxoglutarate <-> L-Glutamate + 3-Sulfopyruvate | cytosol | - | - | -
aspartate aminotransferase | 2-Oxoglutarate + L-erythro-4-Hydroxyglutamate + H <-> D-4-Hydroxy-2-oxoglutarate + L-Glutamate | cytosol | - | - | -
bifunctional proline dehydrogenase/pyrroline-5-carboxylate dehydrogenase | 2 H2O + (S)-1-Pyrroline-5-carboxylate + NADP <-> H + NADPH + L-Glutamate | cytosol | - | - | -
allantoate amidohydrolase | NH3 + L-Glutamate + CO2 <-> N-Carbamyl-L-glutamate + H + H2O | cytosol | - | - | -
asparaginase | H2O + L-Asparagine -> NH3 + L-Aspartate | cytosol | - | - | -
aspartate kinase | ATP + L-Aspartate <-> 4-Phospho-L-aspartate + ADP | cytosol | - | - | -
aspartate carbamoyltransferase | Carbamoylphosphate + L-Aspartate -> H + N-Carbamoyl-L-aspartate + Orthophosphate | cytosol | - | - | -
carbamoyl phosphate synthase | L-Glutamine + HCO3- + H2O + 2 ATP -> 2 H + Carbamoylphosphate + Orthophosphate + L-Glutamate + 2 ADP | cytosol | - | - | -
succinate semialdehyde dehydrogenase | Succinatesemialdehyde + H2O + NAD <-> Succinate + 2 H + NADH | cytosol | - | - | -
allantoate amidohydrolase | 2 H + H2O + 3-Ureidopropionate -> NH3 + beta-Alanine + CO2 | cytosol | - | - | -
bifunctional proline dehydrogenase/pyrroline-5-carboxylate dehydrogenase | 2 H2O + NADP + L-1-Pyrroline-3-hydroxy-5-carboxylate <-> L-erythro-4-Hydroxyglutamate + 2 H + NADPH | cytosol | - | - | -
bifunctional proline dehydrogenase/pyrroline-5-carboxylate dehydrogenase | L-erythro-4-Hydroxyglutamate + 3 H + NADPH <-> H2O + L-4-Hydroxyglutamatesemialdehyde + NADP | cytosol | - | - | -
L-alanine dehydrogenase | H2O + NAD + L-Alanine <-> NH3 + H + NADH + Pyruvate | cytosol | - | - | -
L-alanine dehydrogenase | NH3 + H + NADPH + Pyruvate -> H2O + L-Alanine + NADP | cytosol | - | - | -
aminotransferase | Glyoxylate + L-Alanine <-> Glycine + Pyruvate | cytosol | - | - | -

Subsystem: Alanine, aspartate and glutamate metabolism